p2rx2 (ZFIN:ZDB-GENE-030319-2)
Organism: Danio rerio
Type: Gene Ontology causal activity model

Annotated activities:
- p2rx2 has extracellularly ATP-gated monoatomic cation channel activity [genetic interaction: PMID 14580944]
- p2rx2 acts causally upstream of or within monoatomic ion transport [genetic interaction: PMID 14580944]
- p2rx2 has not extracellularly ATP-gated monoatomic cation channel activity [direct assay: PMID 18850305]